NAD(+) biosynthesis in Trichormus variabilis (strain ATCC 29413 / PCC 7937) (Anabaena variabilis)

Class: Cofactor biosynthesis

Sub-pathway: deamido-NAD(+) from nicotinate D-ribonucleotide
Step 1 of 1: Probable nicotinate-nucleotide adenylyltransferase, gene nadD (Ava_2319), UniProt Q3MAP9, EC 2.7.7.18
  nicotinate beta-D-ribonucleotide + ATP + H(+) = deamido-NAD(+) + diphosphate [RHEA:22860]
  Evidence for the pathway: by sequence model

Sub-pathway: quinolinate from iminoaspartate
Step 1 of 1: Quinolinate synthase, gene nadA (Ava_1991), UniProt Q3MBM3, EC 2.5.1.72
  iminosuccinate + dihydroxyacetone phosphate => quinolinate + phosphate + 2 H2O + H(+) [RHEA:25888]
  Cofactors: [4Fe-4S] cluster
  Location: Cytoplasm
  Evidence for the pathway: by sequence model
